Endogenous Specialized Proresolving Mediators in Mast Cells and Their Involvement in Inflammation and Resolution
The Role of Endogenous Specialized Proresolving Mediators in Mast Cells and Their Involvement in Inflammation and Resolution. Nobuyuki Fukuishi, et al. Int J Mol Sci. 2025 Feb;26(4). PMC11855587, F3

Biosynthetic pathway of protectin, maresin, and D-type resolvin families from docosahexaenoic acid

Possible Homo sapiens genes, matched automatically to the figure's text: ALOX12, ALOX15, PTGS2, MTCO2P12, ALOX5, DLL4
